protein AIR1/2
KEGG ortholog K12597
Symbol: AIR1_2

Pathways:
RNA degradation (map03018)

Functional classification:
KEGG Orthology (KO) > Brite Hierarchies > Protein families: genetic information processing > Messenger RNA biogenesis
KEGG Orthology (KO) > Brite Hierarchies > Protein families: genetic information processing > Transfer RNA biogenesis
Messenger RNA biogenesis > Eukaryotic type > mRNA degradation factors > 3'-5' decay > TRAMP complex
Transfer RNA biogenesis > Eukaryotic type > tRNA degradation factors > TRAMP complex

Genes in model organisms:
Homo sapiens (human): ZCCHC7
Mus musculus (house mouse): Zcchc7
Saccharomyces cerevisiae (budding yeast): AIR2, AIR1
Rattus norvegicus (rat): Zcchc7
Danio rerio (zebrafish): zcchc7
Schizosaccharomyces pombe (fission yeast): air1

References:
Vanacova S et al. A new yeast poly(A) polymerase complex involved in RNA quality control. PLoS Biol 3:e189 (2005) PMID:15828860
